A schematic for TMZ resistance induced by SCD1 mediated the activation of Akt/GSK3B/Beta-catenin signaling axis
SCD1 Confers Temozolomide Resistance to Human Glioma Cells via the Akt/GSK3β/β-Catenin Signaling Axis. Shuang Dai, et al. Front Pharmacol. 2017;8:960. PMC5758607, F8

A schematic for TMZ resistance induced by SCD1 mediated the activation of Akt/GSK3β/β-catenin signaling axis. The upregulated SCD1 has pro-growth and pro-migration effects via activating the Akt/GSK3β/β-catenin signaling pathway, resulting in the TMZ resistance phenotype in GBM cells.

Possible Homo sapiens genes, matched automatically to the figure's text: MGMT, GSK3B, CTNNB1
